PG biosynthesis, receptors and signalling pathways
Prostaglandin‐cytokine crosstalk in chronic inflammation. Chengcan Yao, et al. Br J Pharmacol. 2019 Feb;176(3):337-354. PMC6329627, Figure 1

PG biosynthesis, receptors and signalling pathways. (A) Arachidonic acid is metabolized by COX, either COX‐1 or COX‐2, to PGH2, which is then converted to each PG, PGD2, PGE2, PGF2⍺, PGI2 or TXA2, by respective synthases. NSAIDs inhibit COXs and suppresses PG biosynthesis. Each PG acts on its cognate receptor to exert its actions. PGD2 acts on PGD receptors, DP1 and DP2 (formerly designated as CRTH2, chemoattractant receptor‐homologous molecule expressed on Th2 cells); PGE2 acts on four subtypes of PGE receptors, EP1, EP2, EP3 and EP4; PGF2α acts on PGF receptor, FP; PGI2 acts on PGI receptor, IP; TXA2 acts on TXA receptor, TP. (B) All of the nine PG receptors are GPCRs and exert their actions by modulating second messengers and intracellular signal transduction. Dependent on their downstream signalling pathways and structural similarity, they are classified into three groups. The relaxant group consists of DP1, EP2, EP4 and IP that are mainly coupled to an elevation of intracellular cAMP levels and activate the cAMP‐PKA‐CREB pathway. The contractile group consists of EP1, FP and TP that are coupled to Ca2+signalling and PKC activation. Both EP3 and DP2 receptors are coupled to a reduction in the levels of intracellular cAMP and belong to the inhibitory PG receptor group. However, while EP3 receptors with other PG receptors constitute the family of PG receptors, DP2 belongs to the chemo‐attractant GPCR family. In addition to these main downstream signalling pathways, each PG receptor also activates other signal transduction pathways. For example, EP2 and EP4 receptors activate the PI3K pathway and form a complex with β‐arrestin to transactivate the EGF receptor; TP and EP3 receptors activate the small G‐protein Rho; IP activates the PKC and Ca2+signalling; and DP2 receptors activate the PI3K pathway. Furthermore, EP3 receptor has various alternatively spliced variants in its carboxyl terminus, which can couple to various signalling pathways other than the pathways mentioned (Sugimoto and Narumiya, ).

Text mining of the figure suggests these Homo sapiens genes: MT-CO1, PGF, PGD, RHO
